Polycomb silencing of the Drosophila 4E-BP gene regulates imaginal disc cell growth
Polycomb silencing of the Drosophila 4E-BP gene regulates imaginal disc cell growth. Heather Mason-Suares, et al. Dev Biol. ;380(1):111-124. PMC4416090, F7

Under conditions of sufficient nutrients, the insulin signaling and TOR signaling pathway are active in all endoreduplicating larval tissues (ERTs) and imaginal progenitor tissues, causing rapid growth and proliferation. However under conditions of amino acid insufficiency, growth is inhibited in ERTs, but only slowed in imaginal discs. In amino acid deprived ERTs, this is accomplished by down regulation of the insulin and TOR signaling pathway, which results in activation (by dephosphorylation) of FOXO and 4E-BP. In ERTs, FOXO activates transcription of Thor, resulting in an increase in active 4E-BP protein levels and inhibition of cell growth. However in imaginal discs, Polycomb silencing of Thor prevents transcriptional activation of Thor by FOXO and renders discs refractory to rapid cell growth arrest in response to reduced insulin and TOR signaling pathways when nutrients are insufficient. The absence of 4E-BP protein in imaginal discs allows for continue proliferating under conditions of nutrient insufficiency, possibly by utilizing energy stores in ERTs until they are depleted, which delays the onset of growth arrest of imaginal progenitors.

Candidate Drosophila melanogaster genes, from OCR of the figure and alias matching: tor, mTor, InR, foxo
